Possible Homo sapiens genes, matched automatically to the figure's text: CLSTN2, CALML5, NCR2, TYRO3, SLC52A1, KRT10, TACSTD2, CCL21, STAP2, CXCL6, TPSD1, ELF3, EMP1, IFNL1, RGS4, MCAM, SHBG

Caption: Representation of the dermatological signaling pathway. The 28 filled icons represent genes with increased expression, demonstrating strong activation of the pathway proposed as the main cause of dermatological ADRs.
Paper: Pharmacogenomic Profile and Adverse Drug Reactions in a Prospective Therapeutic Cohort of Chagas Disease Patients Treated with Benznidazole. Lucas A. M. Franco, et al. Int J Mol Sci. 2021 Feb;22(4):1960. PMC7920452, F3
Pathway figure: Representation of the dermatological signaling pathway
